Set: BEZHANI_SYD-2_DN
Species: Arabidopsis thaliana
Database: PlantGSEA
Description: Downregulated in syd-2 (Table S4 PubmedID:17293567)
Collection: Literature

Genes (100):
- AT5G02760 (Protein phosphatase 2C family protein)
- MES7 (methyl esterase 7)
- RR16 (response regulator 16)
- AT4G28780 (GDSL-like Lipase/Acylhydrolase superfamily protein)
- ELF5A-1 (eukaryotic elongation factor 5A-1)
- OPT4 (oligopeptide transporter 4)
- EPF1 (epidermal patterning factor 1)
- AT1G68500 (uncharacterized protein)
- LTP5 (lipid transfer protein 5)
- DYL1 (dormancy-associated protein-like 1)
- FLA2 (FASCICLIN-like arabinogalactan 2)
- ROD1 (phosphatidic acid phosphatase-related / PAP2-like protein)
- FAF3 (FANTASTIC four-like protein (DUF3049))
- XTH6 (xyloglucan endotransglucosylase/hydrolase 6)
- AT4G22510 (uncharacterized protein)
- AT1G22690 (Gibberellin-regulated family protein)
- AT5G03120 (uncharacterized protein)
- AT1G54820 (Protein kinase superfamily protein)
- AGP7 (arabinogalactan protein 7)
- AT2G16630 (Pollen Ole e 1 allergen and extensin family protein)
- AT3G23840 (HXXXD-type acyl-transferase family protein)
- scpl35 (serine carboxypeptidase-like 35)
- SPD1 (P-loop containing nucleoside triphosphate hydrolases superfamily protein)
- FAO3 (fatty alcohol oxidase 3)
- HMT3 (homocysteine S-methyltransferase 3)
- FLA9 (FASCICLIN-like arabinoogalactan 9)
- RHA3B (RING-H2 finger A3B)
- SYD (P-loop containing nucleoside triphosphate hydrolases superfamily protein)
- GA3OX1 (gibberellin 3-oxidase 1)
- AT1G75900 (GDSL-like Lipase/Acylhydrolase superfamily protein)
- AT2G18890 (Protein kinase superfamily protein)
- AT2G48030 (DNAse I-like superfamily protein)
- APT2 (adenine phosphoribosyl transferase 2)
- PELPK1 (hydroxyproline-rich glycoprotein family protein)
- AT1G23130 (Polyketide cyclase/dehydrase and lipid transport superfamily protein)
- PIP1;5 (plasma membrane intrinsic protein 1;5)
- MAKR3 (membrane-associated kinase regulator)
- MPK12 (mitogen-activated protein kinase 12)
- PRA1.B6 (prenylated RAB acceptor 1.B6)
- APR1 (APS reductase 1)
- AT5G25840 (DUF1677 family protein (DUF1677))
- AAP2 (amino acid permease 2)
- AT5G43450 (2-oxoglutarate (2OG) and Fe(II)-dependent oxygenase superfamily protein)
- RALF23 (rapid alkalinization factor 23)
- LURP1 (LURP-one-like protein (DUF567))
- AT5G50915 (basic helix-loop-helix (bHLH) DNA-binding superfamily protein)
- EXLA1 (expansin-like A1)
- AT1G67750 (Pectate lyase family protein)
- BGAL4 (beta-galactosidase 4)
- MYB111 (myb domain protein 111)
- AT1G48330 (SsrA-binding protein)
- XTH8 (xyloglucan endotransglucosylase/hydrolase 8)
- AT1G31690 (Copper amine oxidase family protein)
- PCR2 (PLANT CADMIUM RESISTANCE 2)
- AT1G16170 (ephrin-A3 protein)
- SETH3 (Sugar isomerase (SIS) family protein)
- TMM (Leucine-rich repeat (LRR) family protein)
- AT1G54120 (uncharacterized protein)
- PMEPCRF (pectin methylesterase PCR fragment F)
- AT1G73620 (Pathogenesis-related thaumatin superfamily protein)
- AT1G52910 (fiber (DUF1218))
- AT4G34750 (SAUR-like auxin-responsive protein family)
- GASA1 (GAST1 protein homolog 1)
- NRT1.1 (nitrate transporter 1.1)
- SOFL1 (SOB five-like 1)
- BRS1 (alpha/beta-Hydrolases superfamily protein)
- FLA13 (FASCICLIN-like arabinogalactan protein 13 precursor)
- sks9 (SKU5 similar 9)
- LSU2 (response to low sulfur 2)
- TBL39 (TRICHOME BIREFRINGENCE-LIKE 39)
- SCPL51 (serine carboxypeptidase-like 51)
- PIP2;5 (plasma membrane intrinsic protein 2;5)
- BXL1 (beta-xylosidase 1)
- SDD1 (Subtilase family protein)
- AT1G04800 (glycine-rich protein)
- AT2G04570 (GDSL-like Lipase/Acylhydrolase superfamily protein)
- BGAL2 (beta-galactosidase 2)
- ATCSLA09 (Nucleotide-diphospho-sugar transferases superfamily protein)
- AT3G62820 (Plant invertase/pectin methylesterase inhibitor superfamily protein)
- PRB1 (basic pathogenesis-related protein 1)
- LNG2 (longifolia2)
- XTH24 (xyloglucan endotransglucosylase/hydrolase 24)
- AT1G23205 (Plant invertase/pectin methylesterase inhibitor superfamily protein)
- AT2G33850 (E6-like protein)
- AT5G01015 (uncharacterized protein)
- AT5G57340 (ras guanine nucleotide exchange factor Q-like protein)
- PRP2 (proline-rich protein 2)
- STP4 (sugar transporter 4)
- AT1G33811 (GDSL-like Lipase/Acylhydrolase superfamily protein)
- AT5G22580 (Stress responsive A/B Barrel Domain-containing protein)
- AT3G47295 (uncharacterized protein)
- AT3G16670 (Pollen Ole e 1 allergen and extensin family protein)
- AT5G42250 (Zinc-binding alcohol dehydrogenase family protein)
- J8 (Chaperone DnaJ-domain superfamily protein)
- AT1G76520 (Auxin efflux carrier family protein)
- CYCP4;1 (cyclin p4;1)
- MES10 (methylesterase)
- CHX20 (cation/H+ exchanger 20)
- XTH16 (xyloglucan endotransglucosylase/hydrolase 16)
- AT3G42570 (peroxidase family protein)
